A human gene variant entry

[Variations]
- mutations; OmimVar: 600259

[Networks]
- Mismatch repair (nt06503)

[Diseases]
- Hereditary nonpolyposis colorectal cancer (H02565)

This variant is PMS2 mutation.
KEGG variant 5395v1, Homo sapiens
Type: Loss of function
Gene: PMS2  PMS1 homolog 2, mismatch repair system component

[References]
- Vaughn CP et al. Clinical analysis of PMS2: mutation detection and avoidance of pseudogenes. Hum Mutat 31:588-93 (2010) PMID:20205264
